OptFlux repository model iRR1083: Transport (part 2 of 2)
Organism: Salmonella enterica subsp. enterica serovar Typhimurium str. LT2
230 reactions and 216 genes.

reaction | equation | compartment | EC | gene rule | PMID
maltohexaose transport via ABC system | ATP [cytosol] + H2O [cytosol] + Maltohexaose [extra_organism] -> ADP [cytosol] + H [cytosol] + Maltohexaose [cytosol] + Phosphate [cytosol] | several | - | malE [STM4229] and malF [STM4228] and malG [STM4227] and malK [STM4230] | -
maltopentaose transport via ABC system | ATP [cytosol] + H2O [cytosol] + Maltopentaose [extra_organism] -> ADP [cytosol] + H [cytosol] + Maltopentaose [cytosol] + Phosphate [cytosol] | several | - | malE [STM4229] and malF [STM4228] and malG [STM4227] and malK [STM4230] | -
Maltotriose transport via ABC system | ATP [cytosol] + H2O [cytosol] + Maltotriose [extra_organism] -> ADP [cytosol] + H [cytosol] + Maltotriose [cytosol] + Phosphate [cytosol] | several | 3.6.3 | malE [STM4229] and malF [STM4228] and malG [STM4227] and malK [STM4230] | -
maltotetraose transport via ABC system | ATP [cytosol] + H2O [cytosol] + Maltotetraose [extra_organism] -> ADP [cytosol] + H [cytosol] + Maltotetraose [cytosol] + Phosphate [cytosol] | several | 3.6.3 | malE [STM4229] and malF [STM4228] and malG [STM4227] and malK [STM4230] | -
maltose transport via ABC system | ATP [cytosol] + H2O [cytosol] + Maltose [extra_organism] -> ADP [cytosol] + H [cytosol] + Maltose [cytosol] + Phosphate [cytosol] | several | 3.6.3.19 | malE [STM4229] and malF [STM4228] and malG [STM4227] and malK [STM4230] | -
Malate transport via proton symport 2 H | 2 H [extra_organism] + L Malate [extra_organism] -> 2 H [cytosol] + L Malate [cytosol] | several | - | dctA [STM3614] | -
Malate transport via proton symport 3 H | 3 H [extra_organism] + L Malate [extra_organism] -> 3 H [cytosol] + L Malate [cytosol] | several | - | STM3599 or dcuB [STM4301] or dcuA [STM4325] | -
Mannose 6 phosphate transport via phosphate antiport | 2 Phosphate [cytosol] + D Mannose 6 phosphate [extra_organism] -> D Mannose 6 phosphate [cytosol] + 2 Phosphate [extra_organism] | several | - | uhpT [STM3787] | -
Mellibiose transport in via symport | H [extra_organism] + Mellibiose [extra_organism] -> H [cytosol] + Mellibiose [cytosol] | several | - | melB [STM4299] | -
D methionine transport via ABC system | ATP [cytosol] + H2O [cytosol] + D Methionine [extra_organism] -> ADP [cytosol] + H [cytosol] + D Methionine [cytosol] + Phosphate [cytosol] | several | - | yaeE [STM0246] and abc [STM0247] and yaeC [STM0245] | -
L methionine R oxide transport via ABC system | ATP [cytosol] + H2O [cytosol] + L methionine R oxide [extra_organism] -> ADP [cytosol] + H [cytosol] + L methionine R oxide [cytosol] + Phosphate [cytosol] | several | - | - | -
L methionine S oxide transport via ABC system | ATP [cytosol] + H2O [cytosol] + L Methionine S oxide [extra_organism] -> ADP [cytosol] + H [cytosol] + L Methionine S oxide [cytosol] + Phosphate [cytosol] | several | - | - | -
L methionine transport via ABC system | ATP [cytosol] + H2O [cytosol] + L Methionine [extra_organism] -> ADP [cytosol] + H [cytosol] + L Methionine [cytosol] + Phosphate [cytosol] | several | - | yaeE [STM0246] and abc [STM0247] and yaeC [STM0245] | -
Nitrous oxide transport via diffusion | Nitrous oxide [extra_organism] <-> Nitrous oxide [cytosol] | several | - | - | -
sodium transport out via proton antiport | Sodium [cytosol] + H [extra_organism] -> H [cytosol] + Sodium [extra_organism] | several | - | chaA [STM1771] | -
sodium proton antiporter HNA is 15 | 2 Sodium [cytosol] + 3 H [extra_organism] -> 3 H [cytosol] + 2 Sodium [extra_organism] | several | - | nhaB [STM1806] | -
sodium proton antiporter HNA is 2 | Sodium [cytosol] + 2 H [extra_organism] -> 2 H [cytosol] + Sodium [extra_organism] | several | - | nhaA [STM0039] | -
Nicotinamide transport | Nicotinamide [extra_organism] -> Nicotinamide [cytosol] | several | - | - | -
ammonium transport via diffusion | Ammonium [extra_organism] <-> Ammonium [cytosol] | several | - | amtB [STM0463] | -
Nitrix oxide transport by diffusion | Nitric oxide NO [extra_organism] <-> Nitric oxide NO [cytosol] | several | - | - | -
O2 transport in via diffusion | O2 [extra_organism] <-> O2 [cytosol] | several | - | - | -
Oxaloacetic acid transport reaction | Oxaloacetate [extra_organism] <-> Oxaloacetate [cytosol] | several | 5.3.2.2 | - | -
O antigen unit O5 translocase | Undecaprenyl diphosphate galactose rhamnose mannose abequose acetyl [cytosol] + H [extra_organism] -> H [cytosol] + Undecaprenyl diphosphate galactose rhamnose mannose abequose acetyl [extra_organism] | several | - | wzxE [STM3926] | -
Octadecanoate transport via proton symport | H [extra_organism] + octadecanoate n C180 [extra_organism] -> H [cytosol] + octadecanoate n C180 [cytosol] | several | - | fadL [STM2391] | -
Octadecenoate n C181 transport in via proton symport | H [extra_organism] + octadecenoate n C181 [extra_organism] -> H [cytosol] + octadecenoate n C181 [cytosol] | several | - | fadL [STM2391] | -
Penicillin G efflux transport | Penicillin G [cytosol] + H [extra_organism] -> H [cytosol] + Penicillin G [extra_organism] | several | - | acrA [STM0476] and acrB [STM0475] and tolC [STM3186] | -
Phosphoenolpyruvate transport via phosphate antiport | Phosphate [cytosol] + Phosphoenolpyruvate [extra_organism] -> Phosphoenolpyruvate [cytosol] + Phosphate [extra_organism] | several | - | pgtP [STM2399] | -
N Acetyl D glucosamine transport via PEPPyr PTS | Phosphoenolpyruvate [cytosol] + N Acetyl D glucosamine [extra_organism] -> N Acetyl D glucosamine 6 phosphate [cytosol] + Pyruvate [cytosol] | several | - | (nagE [STM0685] and ptsH [STM2431] and ptsI [STM2432]) or (crr [STM2433] and ptsG [STM1203] and ptsH [STM2431] and ptsI [STM2432]) | -
pyruvate reversible transport via proton symport | H [extra_organism] + Pyruvate [extra_organism] <-> H [cytosol] + Pyruvate [cytosol] | several | - | - | -
N acetyl D mannosamine transport via PTS | Phosphoenolpyruvate [cytosol] + N Acetyl D mannosamine [extra_organism] -> N Acetyl D mannosamine 6 phosphate [cytosol] + Pyruvate [cytosol] | several | - | manX [STM1830] and manY [STM1831] and manZ [STM1832] and ptsH [STM2431] and ptsI [STM2432] | -
L ascorbate transport via PEPPyr PTS | Phosphoenolpyruvate [cytosol] + L Ascorbate [extra_organism] -> L ascorbate 6 phosphate [cytosol] + Pyruvate [cytosol] | several | - | ptsH [STM2431] and ptsI [STM2432] and ptxA [STM4385] and sgaB [STM4384] and sgaT [STM4383] | -
cellobiose transport via PEPPyr PTS | Phosphoenolpyruvate [cytosol] + cellobiose [extra_organism] -> 6 Phospho beta D glucosyl 1 4 D glucose [cytosol] + Pyruvate [cytosol] | several | - | celC [STM1314] and celA [STM1312] and celB [STM1313] and ptsH [STM2431] and ptsI [STM2432] | -
Chitobiose transport via PTS | Phosphoenolpyruvate [cytosol] + Chitobiose [extra_organism] -> chitobiose 6 phosphate [cytosol] + Pyruvate [cytosol] | several | - | celC [STM1314] and celA [STM1312] and celB [STM1313] and ptsH [STM2431] and ptsI [STM2432] | -
D fructose transport via PEPPyr PTS | Phosphoenolpyruvate [cytosol] + D Fructose [extra_organism] -> D Fructose 1 phosphate [cytosol] + Pyruvate [cytosol] | several | - | (fruA [STM2204] and fruF [STM2206] and ptsH [STM2431] and ptsI [STM2432]) or (STM3858 and fruF [STM2206] and ptsH [STM2431] and ptsI [STM2432]) | -
Fructose transport via PEPPyr PTS f6p generating | Phosphoenolpyruvate [cytosol] + D Fructose [extra_organism] -> D Fructose 6 phosphate [cytosol] + Pyruvate [cytosol] | several | - | manX [STM1830] and manY [STM1831] and manZ [STM1832] and ptsH [STM2431] and ptsI [STM2432] | -
Galactitol transport via PEPPyr PTS | Phosphoenolpyruvate [cytosol] + Galactitol [extra_organism] -> Galactitol 1 phosphate [cytosol] + Pyruvate [cytosol] | several | - | STM3258 and STM3259 and STM3260 and ptsH [STM2431] and ptsI [STM2432] | -
D glucosamine transport via PEPPyr PTS | Phosphoenolpyruvate [cytosol] + D Glucosamine [extra_organism] -> D Glucosamine 6 phosphate [cytosol] + Pyruvate [cytosol] | several | - | manX [STM1830] and manY [STM1831] and manZ [STM1832] and ptsH [STM2431] and ptsI [STM2432] | -
D glucose transport via PEPPyr PTS | Phosphoenolpyruvate [cytosol] + D Glucose [extra_organism] -> D Glucose 6 phosphate [cytosol] + Pyruvate [cytosol] | several | - | (crr [STM2433] and ptsG [STM1203] and ptsH [STM2431] and ptsI [STM2432]) or (manX [STM1830] and manY [STM1831] and manZ [STM1832] and ptsH [STM2431] and ptsI [STM2432]) | -
D mannose transport via PEPPyr PTS | Phosphoenolpyruvate [cytosol] + D Mannose [extra_organism] -> D Mannose 6 phosphate [cytosol] + Pyruvate [cytosol] | several | - | (STM4537 and STM4538 and ptsH [STM2431] and ptsI [STM2432] and STM4535 and STM4536) or (manX [STM1830] and manY [STM1831] and manZ [STM1832] and ptsH [STM2431] and ptsI [STM2432]) or (STM0575 and STM0574 and ptsH [STM2431] and ptsI [STM2432] and STM0576 and STM0577) | -
mannitol transport via PEPPyr PTS | Phosphoenolpyruvate [cytosol] + D Mannitol [extra_organism] -> D Mannitol 1 phosphate [cytosol] + Pyruvate [cytosol] | several | - | mtlA [STM3685] and ptsH [STM2431] and ptsI [STM2432] | -
D sorbitol transport via PEPPyr PTS | Phosphoenolpyruvate [cytosol] + D Sorbitol [extra_organism] -> Pyruvate [cytosol] + D Sorbitol 6 phosphate [cytosol] | several | - | (ptsH [STM2431] and ptsI [STM2432] and STM2750 and slrB [STM2834] and STM2752) or (ptsH [STM2431] and ptsI [STM2432] and srlA [STM2832] and slrB [STM2834] and srlE [STM2833]) | -
L phenylalanine transport inout via proton symport | H [extra_organism] + L Phenylalanine [extra_organism] -> H [cytosol] + L Phenylalanine [cytosol] | several | - | pheP [STM0568] or aroP [STM0150] | -
phosphate transport via ABC system | ATP [cytosol] + H2O [cytosol] + Phosphate [extra_organism] -> ADP [cytosol] + H [cytosol] + 2 Phosphate [cytosol] | several | 3.6.3.27 | pstA [STM3855] and pstB [STM3854] and pstC [STM3856] and pstS [STM3857] | -
phosphate transport inout via proton symporter | H [extra_organism] + Phosphate [extra_organism] -> H [cytosol] + Phosphate [cytosol] | several | - | pitA [STM3589] | -
Pantothenate sodium symporter | Sodium [extra_organism] + R Pantothenate [extra_organism] -> Sodium [cytosol] + R Pantothenate [cytosol] | several | - | panF [STM3382] | -
L proline transport in via proton symport | H [extra_organism] + L Proline [extra_organism] -> H [cytosol] + L Proline [cytosol] | several | - | proP [STM4290] | -
NaProline L symporter | Sodium [extra_organism] + L Proline [extra_organism] -> Sodium [cytosol] + L Proline [cytosol] | several | - | putP [STM1125] | -
putrescine transport via ABC system | ATP [cytosol] + H2O [cytosol] + Putrescine [extra_organism] -> ADP [cytosol] + H [cytosol] + Phosphate [cytosol] + Putrescine [cytosol] | several | 3.6.3.31 | (potA [STM1226] and potB [STM1225] and potC [STM1223] and potD [STM1222]) or (potF [STM0877] and potG [STM0878] and potH [STM0879] and potI [STM0880]) | -
putrescineornithine antiporter | L Ornithine [cytosol] + Putrescine [extra_organism] <-> Putrescine [cytosol] + L Ornithine [extra_organism] | several | - | potE [STM0700] | -
Arginineornithine antiporter | L Ornithine [cytosol] + L Arginine [extra_organism] <-> L Arginine [cytosol] + L Ornithine [extra_organism] | several | - | ydgI [STM1477] | -
L arginine transport out via proton antiport | L Arginine [cytosol] + H [extra_organism] -> H [cytosol] + L Arginine [extra_organism] | several | - | yggA [STM3066] | -
L arginine transport via ABC system | ATP [cytosol] + H2O [cytosol] + L Arginine [extra_organism] -> ADP [cytosol] + L Arginine [cytosol] + H [cytosol] + Phosphate [cytosol] | several | 3.6.3.21 | (argT [STM2355] and hisM [STM2352] and hisP [STM2351] and hisQ [STM2353]) or (artJ [STM0887] and artM [STM0888] and artP [STM0891] and artQ [STM0889]) | -
ornithine transport via ABC system | ATP [cytosol] + H2O [cytosol] + L Ornithine [extra_organism] -> ADP [cytosol] + H [cytosol] + L Ornithine [cytosol] + Phosphate [cytosol] | several | 3.6.3.21 | argT [STM2355] and hisM [STM2352] and hisP [STM2351] and hisQ [STM2353] | -
putrescine transport in via proton symport reversible | H [extra_organism] + Putrescine [extra_organism] <-> H [cytosol] + Putrescine [cytosol] | several | - | potE [STM0700] | -
D ribose transport via ABC system | ATP [cytosol] + H2O [cytosol] + D Ribose [extra_organism] -> ADP [cytosol] + H [cytosol] + Phosphate [cytosol] + D Ribose [cytosol] | several | 3.6.3.17 | rbsA [STM3882] and rbsB [STM3884] and rbsC [STM3883] and rbsD [STM3881] | -
L rhamnose transport via proton symport | H [extra_organism] + L Rhamnose [extra_organism] -> H [cytosol] + L Rhamnose [cytosol] | several | - | rhaT [STM4050] | -
Nicotinamide riboside transport | N Ribosylnicotinamide [extra_organism] -> N Ribosylnicotinamide [cytosol] | several | - | pnuC [STM0757] | -
D serine transport inout via proton symport | H [extra_organism] + D Serine [extra_organism] -> H [cytosol] + D Serine [cytosol] | several | - | cycA [STM4398] | -
L serine transport in via proton symport | H [extra_organism] + L Serine [extra_organism] -> H [cytosol] + L Serine [cytosol] | several | - | tdcC [STM3243] or sdaC [STM2970] | -
L serine via sodium symport | Sodium [extra_organism] + L Serine [extra_organism] -> Sodium [cytosol] + L Serine [cytosol] | several | - | ygjU [STM3225] | -
sulfate transport inout via proton symport | H [extra_organism] + Sulfite [extra_organism] <-> H [cytosol] + Sulfite [cytosol] | several | - | - | -
sulfate transport in via proton symport | H [extra_organism] + Sulfate [extra_organism] -> H [cytosol] + Sulfate [cytosol] | several | - | ychM [STM1781] | -
spermidine transport via ABC system | ATP [cytosol] + H2O [cytosol] + Spermidine [extra_organism] -> ADP [cytosol] + H [cytosol] + Phosphate [cytosol] + Spermidine [cytosol] | several | 3.6.3.31 | potA [STM1226] and potB [STM1225] and potC [STM1223] and potD [STM1222] | -
sulfate transport via ABC system | ATP [cytosol] + H2O [cytosol] + Sulfate [extra_organism] -> ADP [cytosol] + H [cytosol] + Phosphate [cytosol] + Sulfate [cytosol] | several | 3.6.3.25 | (cysA [STM2441] and cysU [STM2443] and cysW [STM2442] and sbp [STM4063]) or (cysA [STM2441] and cysP [STM2444] and cysU [STM2443] and cysW [STM2442]) | -
NaD Tartrate symport | Sodium [extra_organism] + D Tartrate [extra_organism] -> Sodium [cytosol] + D Tartrate [cytosol] | several | - | - | -
NaL Tartrate symport | Sodium [extra_organism] + L tartarate [extra_organism] -> Sodium [cytosol] + L tartarate [cytosol] | several | - | - | -
tricarballylate transport in via proton symport | H [extra_organism] + tricarballylate [extra_organism] -> H [cytosol] + tricarballylate [cytosol] | several | - | citA [STM0689] | -
thymidine transport in via proton symport | H [extra_organism] + Thymidine [extra_organism] -> H [cytosol] + Thymidine [cytosol] | several | - | xapB [STM2421] or nupG [STM3113] or nupC [STM2409] | -
thiamine transport via ABC system | ATP [cytosol] + H2O [cytosol] + Thiamin [extra_organism] -> ADP [cytosol] + H [cytosol] + Phosphate [cytosol] + Thiamin [cytosol] | several | - | tbpA [STM0108] and yabK [STM0107] and yabJ [STM0106] | -
NAD dependent threonine 4 phosphate dehydrogenase | Nicotinamide adenine dinucleotide + O Phospho 4 hydroxy L threonine -> 2 Amino 3 oxo 4 phosphonooxybutyrate + H + Nicotinamide adenine dinucleotide reduced | cytosol | 1.1.1.262 | pdxA [STM0091] or STM0163 | -
L threonine transport via ABC system | ATP [cytosol] + H2O [cytosol] + L Threonine [extra_organism] -> ADP [cytosol] + H [cytosol] + Phosphate [cytosol] + L Threonine [cytosol] | several | - | livF [STM3560] and livG [STM3561] and livH [STM3563] and livJ [STM3567] and livM [STM3562] | -
L threonine transport in via proton symport | H [extra_organism] + L Threonine [extra_organism] -> H [cytosol] + L Threonine [cytosol] | several | - | tdcC [STM3243] | -
L threonine via sodium symport | Sodium [extra_organism] + L Threonine [extra_organism] -> Sodium [cytosol] + L Threonine [cytosol] | several | - | ygjU [STM3225] | -
Thymine secretion | Thymine [cytosol] -> Thymine [extra_organism] | several | - | - | -
Fatty acid tridecanoate transport by proton symport | H [extra_organism] + Tridecanoate [extra_organism] -> H [cytosol] + Tridecanoate [cytosol] | several | - | fadL [STM2391] | -
L tryptophan transport in via proton symport | H [extra_organism] + L Tryptophan [extra_organism] -> H [cytosol] + L Tryptophan [cytosol] | several | - | aroP [STM0150] or mtr [STM3279] | -
thiosulfate transport via ABC system | ATP [cytosol] + H2O [cytosol] + Thiosulfate [extra_organism] -> ADP [cytosol] + H [cytosol] + Phosphate [cytosol] + Thiosulfate [cytosol] | several | 3.6.3.25 | (cysA [STM2441] and cysP [STM2444] and cysU [STM2443] and cysW [STM2442]) or (cysA [STM2441] and cysU [STM2443] and cysW [STM2442] and sbp [STM4063]) | -
Tetradecanoate transport via proton symport | H [extra_organism] + tetradecanoate C140 [extra_organism] -> H [cytosol] + tetradecanoate C140 [cytosol] | several | - | fadL [STM2391] | -
L tyrosine transport in via proton symport | H [extra_organism] + L Tyrosine [extra_organism] -> H [cytosol] + L Tyrosine [cytosol] | several | - | tyrP [STM1937] or aroP [STM0150] | -
Urea transport via facilitate diffusion | Urea [extra_organism] <-> Urea [cytosol] | several | - | glpF [STM4087] | -
uridine transport in via proton symport | H [extra_organism] + Uridine [extra_organism] -> H [cytosol] + Uridine [cytosol] | several | - | xapB [STM2421] or nupC [STM2409] or nupG [STM3113] | -
L valine transport via ABC system | ATP [cytosol] + H2O [cytosol] + L Valine [extra_organism] -> ADP [cytosol] + H [cytosol] + Phosphate [cytosol] + L Valine [cytosol] | several | - | livF [STM3560] and livG [STM3561] and livH [STM3563] and livJ [STM3567] and livM [STM3562] | -
Valyl tRNA synthetase | ATP + tRNA Val HOX + L Valine -> AMP + Diphosphate + L Valyl tRNA Val | cytosol | 6.1.1.9 | valS [STM4475] | -
L valine transport in via sodium symport | Sodium [extra_organism] + L Valine [extra_organism] -> Sodium [cytosol] + L Valine [cytosol] | several | - | brnQ [STM0399] | -
xanthine reversible transport | Xanthine [extra_organism] <-> Xanthine [cytosol] | several | - | STM3631 | -
Xanthosine transport via proton symport | H [extra_organism] + Xanthosine [extra_organism] -> H [cytosol] + Xanthosine [cytosol] | several | - | xapB [STM2421] | -
D xylose transport in via proton symport | H [extra_organism] + D Xylose [extra_organism] -> H [cytosol] + D Xylose [cytosol] | several | - | STM4418 | -
LysineCadaverine antiporter | 1 5 Diaminopentane [cytosol] + H [extra_organism] + L Lysine [extra_organism] -> H [cytosol] + L Lysine [cytosol] + 1 5 Diaminopentane [extra_organism] | several | - | cadB [STM2558] | -
L lysine transport out via proton antiport | L Lysine [cytosol] + H [extra_organism] -> H [cytosol] + L Lysine [extra_organism] | several | - | yggA [STM3066] | -
L lysine transport via ABC system | ATP [cytosol] + H2O [cytosol] + L Lysine [extra_organism] -> ADP [cytosol] + H [cytosol] + L Lysine [cytosol] + Phosphate [cytosol] | several | 3.6.3.21 | argT [STM2355] and hisM [STM2352] and hisP [STM2351] and hisQ [STM2353] | -
L lysine transport inout via proton symport | H [extra_organism] + L Lysine [extra_organism] <-> H [cytosol] + L Lysine [cytosol] | several | - | lysP [STM2200] | -
chloramphenicol efflux transporter | chloramphenicol [cytosol] + H [extra_organism] -> H [cytosol] + chloramphenicol [extra_organism] | several | - | acrA [STM0476] and acrB [STM0475] and tolC [STM3186] | -
chloramphenicol diffusion | chloramphenicol [extra_organism] -> chloramphenicol [cytosol] | several | - | - | -
ciprofloxacin efflux transport | ciprofloxacin [cytosol] + H [extra_organism] -> H [cytosol] + ciprofloxacin [extra_organism] | several | - | acrA [STM0476] and acrB [STM0475] and tolC [STM3186] | -
ciprofloxacin diffusion | ciprofloxacin [extra_organism] -> ciprofloxacin [cytosol] | several | - | - | -
L cysteine transport via ABC system | ATP [cytosol] + H2O [cytosol] + L Cysteine [extra_organism] -> ADP [cytosol] + L Cysteine [cytosol] + H [cytosol] + Phosphate [cytosol] | several | 3.6.3.21 | - | -
L cysteine export via ABC system | ATP [cytosol] + L Cysteine [cytosol] + H2O [cytosol] -> ADP [cytosol] + H [cytosol] + Phosphate [cytosol] + L Cysteine [extra_organism] | several | - | cydC [STM0956] and cydD [STM0957] | -
fluoroquinolone deriv efflux transport | fluoroquinolone deriv [cytosol] + H [extra_organism] -> H [cytosol] + fluoroquinolone deriv [extra_organism] | several | - | acrA [STM0476] and acrB [STM0475] and tolC [STM3186] | -
fluoroquinolone diffusion | fluoroquinolone deriv [extra_organism] -> fluoroquinolone deriv [cytosol] | several | - | - | -
potassium transport via ABC system | ATP [cytosol] + H2O [cytosol] + K [extra_organism] -> ADP [cytosol] + H [cytosol] + K [cytosol] + Phosphate [cytosol] | several | 3.6.3.12 | kdpC [STM0704] and kdpB [STM0705] and kdpA [STM0706] | -
potassium transport out via proton antiport | K [cytosol] + H [extra_organism] -> H [cytosol] + K [extra_organism] | several | - | kefB [STM3457] or kefC [STM0086] | -
potassium irreversible transport via proton symporter | H [extra_organism] + K [extra_organism] -> H [cytosol] + K [cytosol] | several | - | kup [STM3880] or (trkA [STM3409] and trkH [STM3986]) | -
magnesium transport inout via permease no H | Mg [cytosol] <-> Mg [extra_organism] | several | - | corA [STM3952] | -
Mg2 importing ATPase | ATP [cytosol] + H2O [cytosol] + Mg [extra_organism] -> ADP [cytosol] + H [cytosol] + Mg [cytosol] + Phosphate [cytosol] | several | - | mgtA [STM4456] or mgtB [STM3763] | -
nickel transport via ABC system | ATP [cytosol] + H2O [cytosol] + Ni2 [extra_organism] -> ADP [cytosol] + H [cytosol] + Ni2 [cytosol] + Phosphate [cytosol] | several | 3.6.3.24 | STM1255 and STM1256 and STM1257 and STM1258 and STM1259 | -
nickel transport inout via permease no H | Ni2 [cytosol] <-> Ni2 [extra_organism] | several | - | corA [STM3952] | -
nitrite transport in via proton symport reversible | H [extra_organism] + Nitrite [extra_organism] <-> H [cytosol] + Nitrite [cytosol] | several | - | narK [STM1765] or nirC [STM3476] | -
nitrate transport in via nitrite antiport | Nitrite [cytosol] + Nitrate [extra_organism] -> Nitrate [cytosol] + Nitrite [extra_organism] | several | - | narU [STM1576] or narK [STM1765] | -
uracil transport in via proton symport | H [extra_organism] + Uracil [extra_organism] -> H [cytosol] + Uracil [cytosol] | several | - | uraA [STM2497] | -
uracil secretion | Uracil [cytosol] -> Uracil [extra_organism] | several | - | - | -